EC 5.1.1.3: glutamate racemase

Class: Isomerases (EC 5.-.-.-) > Racemases and epimerases (EC 5.1.-.-) > Acting on amino acids and derivatives (EC 5.1.1.-)
Reaction catalysed:
- L-glutamate = D-glutamate
Rhea reactions: L-glutamate = D-glutamate (RHEA:12813)
Cofactors recorded on its proteins: pyridoxal 5'-phosphate (5), pantetheine 4'-phosphate (1)
Pathways recorded on its proteins:
- Cell wall biogenesis; peptidoglycan biosynthesis (339)
- Antibiotic biosynthesis; bacitracin biosynthesis (1)

Swiss-Prot proteins (345 in 341 organisms):
- Acidothermus cellulolyticus (strain ATCC 43068 / DSM 8971 / 11B): murI (A0LVJ8)
- Actinobacillus pleuropneumoniae serotype 3 (strain JL03): murI (B0BT16)
- Actinobacillus pleuropneumoniae serotype 5b (strain L20): murI (A3N3D7)
- Actinobacillus pleuropneumoniae serotype 7 (strain AP76): murI (B3GZ94)
- Agrobacterium fabrum (strain C58 / ATCC 33970) (Agrobacterium tumefaciens (strain C58)): murI (Q8UE93)
- Aliarcobacter butzleri (strain RM4018) (Arcobacter butzleri): murI (A8ERI7)
- Aliivibrio fischeri (strain ATCC 700601 / ES114) (Vibrio fischeri): murI (Q5E218)
- Aliivibrio fischeri (strain MJ11) (Vibrio fischeri): murI (B5FCA3)
- Aliivibrio salmonicida (strain LFI1238) (Vibrio salmonicida (strain LFI1238)): murI (B6ENT1)
- Aquifex aeolicus (strain VF5): murI (O66662)
- Aquifex pyrophilus: murI (P56868)
- Bacillus cereus (strain 03BB102): murI (C1ETT1)
- Bacillus cereus (strain ATCC 10987 / NRS 248): murI (O31332)
- Bacillus cereus (strain B4264): murI (B7HEB5)
- Bacillus cereus (strain G9842): murI (B7IIZ3)
- Bacillus cereus (strain ZK / E33L): murI (Q633V2)
- Bacillus licheniformis: bacA (O68006)
- Bacillus pumilus (strain SAFR-032): murI (A8FFY8)
- Bacillus subtilis (strain 168): racE (P94556), yrpC (O05412)
- Bacillus velezensis (strain DSM 23117 / BGSC 10A6 / LMG 26770 / FZB42) (Bacillus amyloliquefaciens subsp. plantarum): murI (A7Z7C8)
- Bartonella bacilliformis (strain ATCC 35685 / KC583 / Herrer 020/F12,63): murI (A1UT12)
- Bartonella henselae (strain ATCC 49882 / DSM 28221 / CCUG 30454 / Houston 1) (Rochalimaea henselae): murI (Q6G3D5)
- Bartonella quintana (strain Toulouse) (Rochalimaea quintana): murI (Q6FZU3)
- Bartonella tribocorum (strain DSM 28219 / CCUG 45778 / CIP 105476 / IBS 506): murI (A9IU96)
- Beutenbergia cavernae (strain ATCC BAA-8 / DSM 12333 / CCUG 43141 / JCM 11478 / NBRC 16432 / NCIMB 13614 / HKI 0122): murI (C5BY82)
- Bifidobacterium adolescentis (strain ATCC 15703 / DSM 20083 / NCTC 11814 / E194a): murI (A1A2L6)
- Bifidobacterium animalis subsp. lactis (strain AD011): murI (B8DT03)
- Bifidobacterium longum (strain DJO10A): murI (B3DQ51)
- Bifidobacterium longum (strain NCC 2705): murI (Q8G7Z8)
- Bifidobacterium longum subsp. infantis (strain ATCC 15697 / DSM 20088 / JCM 1222 / NCTC 11817 / S12): murI (B7GPZ1)
- Borreliella burgdorferi (strain ATCC 35210 / DSM 4680 / CIP 102532 / B31) (Borrelia burgdorferi): murI (O51127)
- Brucella abortus (strain 2308): murI (Q2YRV4)
- Brucella abortus (strain S19): murI (B2S641)
- Brucella abortus biovar 1 (strain 9-941): murI (Q57CU6)
- Brucella anthropi (strain ATCC 49188 / DSM 6882 / CCUG 24695 / JCM 21032 / LMG 3331 / NBRC 15819 / NCTC 12168 / Alc 37) (Ochrobactrum anthropi): murI (A6X0F8)
- Brucella canis (strain ATCC 23365 / NCTC 10854 / RM-666): murI (A9M5L1)
- Brucella melitensis biotype 1 (strain ATCC 23456 / CCUG 17765 / NCTC 10094 / 16M): murI (P63631)
- Brucella melitensis biotype 2 (strain ATCC 23457): murI (C0RJG2)
- Brucella ovis (strain ATCC 25840 / 63/290 / NCTC 10512): murI (A5VQW7)
- Brucella suis (strain ATCC 23445 / NCTC 10510): murI (B0CGZ3)
- Brucella suis biovar 1 (strain 1330): murI (P63632)
- Buchnera aphidicola subsp. Acyrthosiphon pisum (strain 5A): murI (B8D9X6)
- Buchnera aphidicola subsp. Acyrthosiphon pisum (strain APS) (Acyrthosiphon pisum symbiotic bacterium): murI (P57619)
- Buchnera aphidicola subsp. Acyrthosiphon pisum (strain Tuc7): murI (B8D878)
- Buchnera aphidicola subsp. Baizongia pistaciae (strain Bp): murI (P59574)
- Buchnera aphidicola subsp. Schizaphis graminum (strain Sg): murI (Q8K924)
- Caldanaerobacter subterraneus subsp. tengcongensis (strain DSM 15242 / JCM 11007 / NBRC 100824 / MB4) (Thermoanaerobacter tengcongensis): murI1 (Q8RD38), murI2 (Q8RC52), murI3 (Q8RAJ0)
- Campylobacter concisus (strain 13826): murI (A7ZDH6)
- Campylobacter curvus (strain 525.92): murI (A7GYL9)
- Campylobacter fetus subsp. fetus (strain 82-40): murI (A0RNJ6)
- Campylobacter jejuni subsp. jejuni serotype O:2 (strain ATCC 700819 / NCTC 11168): murI (Q9PM24)
- Carboxydothermus hydrogenoformans (strain ATCC BAA-161 / DSM 6008 / Z-2901): murI (Q3AFA8)
- Carnobacterium sp. (strain St2): murI (Q9L4V5)
- Caulobacter sp. (strain K31): murI (B0T549)
- Cereibacter sphaeroides (strain ATCC 17023 / DSM 158 / JCM 6121 / CCUG 31486 / LMG 2827 / NBRC 12203 / NCIMB 8253 / ATH 2.4.1.) (Rhodobacter sphaeroides): murI (Q3J276)
- Cereibacter sphaeroides (strain ATCC 17025 / ATH 2.4.3) (Rhodobacter sphaeroides): murI (A4WQY6)
- Cereibacter sphaeroides (strain ATCC 17029 / ATH 2.4.9) (Rhodobacter sphaeroides): murI (A3PK37)
- Chlorobaculum parvum (strain DSM 263 / NCIMB 8327) (Chlorobium vibrioforme subsp. thiosulfatophilum): murI (B3QQD9)
- Chlorobaculum tepidum (strain ATCC 49652 / DSM 12025 / NBRC 103806 / TLS) (Chlorobium tepidum): murI (Q8KFN8)
- Chlorobium phaeobacteroides (strain DSM 266 / SMG 266 / 2430): murI (A1BDJ6)
- Clostridium acetobutylicum (strain ATCC 824 / DSM 792 / JCM 1419 / IAM 19013 / LMG 5710 / NBRC 13948 / NRRL B-527 / VKM B-1787 / 2291 / W): murI (Q97E66)
- Clostridium botulinum (strain 657 / Type Ba4): murI (C3KWB8)
- Clostridium botulinum (strain ATCC 19397 / Type A): murI (A7FZC4)
- Clostridium botulinum (strain Alaska E43 / Type E3): murI (B2UX89)
- Clostridium botulinum (strain Eklund 17B / Type B): murI (B2THT3)
- Clostridium botulinum (strain Hall / ATCC 3502 / NCTC 13319 / Type A): murI (A5I7T7)
- Clostridium botulinum (strain Kyoto / Type A2): murI (C1FNG8)
- Clostridium botulinum (strain Langeland / NCTC 10281 / Type F): murI (A7GJF6)
- Clostridium botulinum (strain Loch Maree / Type A3): murI (B1KTG4)
- Clostridium botulinum (strain Okra / Type B1): murI (B1IH18)
- Clostridium kluyveri (strain ATCC 8527 / DSM 555 / NBRC 12016 / NCIMB 10680 / K1): murI (A5N4H0)
- Clostridium kluyveri (strain NBRC 12016): murI (B9DY32)
- Clostridium novyi (strain NT): murI (A0Q3B8)
- Clostridium perfringens (strain 13 / Type A): murI (Q8XHB7)
- Clostridium perfringens (strain ATCC 13124 / DSM 756 / JCM 1290 / NCIMB 6125 / NCTC 8237 / Type A): murI (Q0TM83)
- Clostridium perfringens (strain SM101 / Type A): murI (Q0SPY8)
- Corynebacterium diphtheriae (strain ATCC 700971 / NCTC 13129 / Biotype gravis): murI (Q6NFN4)
- Corynebacterium efficiens (strain DSM 44549 / YS-314 / AJ 12310 / JCM 11189 / NBRC 100395): murI (Q8FMU6)
- Corynebacterium glutamicum (strain ATCC 13032 / DSM 20300 / JCM 1318 / BCRC 11384 / CCUG 27702 / LMG 3730 / NBRC 12168 / NCIMB 10025 / NRRL B-2784 / 534): murI (Q9XDZ7)
- Corynebacterium kroppenstedtii (strain DSM 44385 / JCM 11950 / CIP 105744 / CCUG 35717): murI (C4LJY7)
- Cupriavidus pinatubonensis (strain JMP 134 / LMG 1197) (Cupriavidus necator (strain JMP 134)): murI (Q46Z37)
- Deinococcus radiodurans (strain ATCC 13939 / DSM 20539 / JCM 16871 / CCUG 27074 / LMG 4051 / NBRC 15346 / NCIMB 9279 / VKM B-1422 / R1): murI (Q9RU10)
- Desulforudis audaxviator (strain MP104C): murI (B1I4X2)
- Dinoroseobacter shibae (strain DSM 16493 / NCIMB 14021 / DFL 12): murI (A8LMF7)
- Ectopseudomonas mendocina (strain ymp) (Pseudomonas mendocina): murI (A4XR64)
- Enterococcus faecalis (strain ATCC 700802 / V583): murI (Q836J0)
- Erwinia tasmaniensis (strain DSM 17950 / CFBP 7177 / CIP 109463 / NCPPB 4357 / Et1/99): murI (B2VGA6)
- Escherichia coli (strain 55989 / EAEC): murI (B7LA65)
- Escherichia coli (strain B / BL21-DE3): ygeA (A0A140N890)
- Escherichia coli (strain K12 / DH10B): murI (B1XBX8)
- Escherichia coli (strain K12 / MC4100 / BW2952): murI (C5A0R6)
- Escherichia coli (strain K12): murI (P22634)
- Escherichia coli (strain SE11): murI (B6I5I5)
- Escherichia coli (strain UTI89 / UPEC): murI (Q1R3U0)
- Escherichia coli O139:H28 (strain E24377A / ETEC): murI (A7ZUI7)
- Escherichia coli O157:H7: murI (P63633), ygeA (A0A0H3JGH6)
- Escherichia coli O45:K1 (strain S88 / ExPEC): murI (B7MIA7)
- Escherichia coli O6:H1 (strain CFT073 / ATCC 700928 / UPEC): murI (Q8FB89)
- Escherichia coli O7:K1 (strain IAI39 / ExPEC): murI (B7NU33)
- Escherichia coli O8 (strain IAI1): murI (B7M723)
- Escherichia coli O81 (strain ED1a): murI (B7MR95)
- Escherichia coli O9:H4 (strain HS): murI (A8A775)
- Escherichia fergusonii (strain ATCC 35469 / DSM 13698 / CCUG 18766 / IAM 14443 / JCM 21226 / LMG 7866 / NBRC 102419 / NCTC 12128 / CDC 0568-73): murI (B7LUM6)
- Exiguobacterium artemiae (strain DSM 17290 / CCUG 55495 / CIP 109462 / JCM 13490 / 255-15) (Exiguobacterium sibiricum): murI (B1YJW7)
- Fusobacterium nucleatum subsp. nucleatum (strain ATCC 25586 / DSM 15643 / BCRC 10681 / CIP 101130 / JCM 8532 / KCTC 2640 / LMG 13131 / VPI 4355): murI (Q8REE6)
- Geobacillus kaustophilus (strain HTA426): murI (Q5KWI3)
- Geobacillus sp. (strain WCH70): murI (C5D5M9)
- Geobacter metallireducens (strain ATCC 53774 / DSM 7210 / GS-15): murI (Q39Y84)
- Glaesserella parasuis serovar 5 (strain SH0165) (Haemophilus parasuis): murI (B8F7R8)
- Gloeobacter violaceus (strain ATCC 29082 / PCC 7421): murI (Q7NKI2)
- Gloeothece citriformis (strain PCC 7424) (Cyanothece sp. (strain PCC 7424)): murI (B7KCC4)
- Granulibacter bethesdensis (strain ATCC BAA-1260 / CGDNIH1): murI (Q0BTT2)
- Haemophilus ducreyi (strain 35000HP / ATCC 700724): murI (Q7VKJ3)
- Haemophilus influenzae (strain 86-028NP): murI (Q4QJK7)
- Haemophilus influenzae (strain ATCC 51907 / DSM 11121 / KW20 / Rd): murI (P52973)
- Haemophilus influenzae (strain PittEE): murI (A5UBE2)
- Haemophilus influenzae (strain PittGG): murI (A5UFH0)
- Halothermothrix orenii (strain H 168 / OCM 544 / DSM 9562): murI (B8D151)
- Helicobacter acinonychis (strain Sheeba): murI (Q17XG8)
- Helicobacter pylori (strain ATCC 700392 / 26695) (Campylobacter pylori): murI (P56068)
- Helicobacter pylori (strain DSM 105292 / G27): murI (B5Z6S2)
- Helicobacter pylori (strain HPAG1): murI (Q1CTX8)
- Helicobacter pylori (strain J99 / ATCC 700824) (Campylobacter pylori J99): murI (Q9ZLT0)
- Helicobacter pylori (strain P12): murI (B6JLD2)
- Helicobacter pylori (strain Shi470): murI (B2UTT1)
- Herpetosiphon aurantiacus (strain ATCC 23779 / DSM 785 / 114-95): murI (A9AXC6)
- Histophilus somni (strain 129Pt) (Haemophilus somnus): murI (Q0I5M2)
- Histophilus somni (strain 2336) (Haemophilus somnus): murI (B0URZ3)
- Homo sapiens (Human): SDSL (Q96GA7)
- Hydrogenobaculum sp. (strain Y04AAS1): murI (B4UA20)
- Jannaschia sp. (strain CCS1): murI (Q28PV7)
- Klebsiella variicola (strain 342) (Klebsiella pneumoniae): murI (B5XZ09)
- Koribacter versatilis (strain Ellin345): murI (Q1INP0)
- Lachnospira eligens (strain ATCC 27750 / DSM 3376 / VPI C15-48 / C15-B4) (Eubacterium eligens): murI (C4Z114)
- Lactiplantibacillus plantarum (strain ATCC BAA-793 / NCIMB 8826 / WCFS1) (Lactobacillus plantarum): murI (Q88V19)
- Lactobacillus acidophilus (strain ATCC 700396 / NCK56 / N2 / NCFM): murI (Q5FLV8)
- Lactobacillus helveticus (strain DPC 4571): murI (A8YTR6)
- Lactobacillus johnsonii (strain CNCM I-12250 / La1 / NCC 533): murI (Q74KU5)
- Lactococcus lactis subsp. cremoris (strain MG1363): murI (A2RKH0)
- Lactococcus lactis subsp. cremoris (strain SK11): murI (Q02YQ3)
- Lactococcus lactis subsp. lactis (strain IL1403) (Streptococcus lactis): murI (Q9CG28)
- Latilactobacillus sakei subsp. sakei (strain 23K) (Lactobacillus sakei subsp. sakei): murI (Q38YM1)
- Leifsonia xyli subsp. xyli (strain CTCB07): murI (Q6AEK8)
- Leptospira borgpetersenii serovar Hardjo-bovis (strain JB197): murI (Q04QQ5)
- Leptospira borgpetersenii serovar Hardjo-bovis (strain L550): murI (Q053X4)
- Leptospira interrogans serogroup Icterohaemorrhagiae serovar Lai (strain 56601): murI (Q8F1S7)
- Leptospira interrogans serogroup Icterohaemorrhagiae serovar copenhageni (strain Fiocruz L1-130): murI (Q72TI2)
- Levilactobacillus brevis (Lactobacillus brevis): murI (P48797)
- Levilactobacillus brevis (strain ATCC 367 / BCRC 12310 / CIP 105137 / JCM 1170 / LMG 11437 / NCIMB 947 / NCTC 947) (Lactobacillus brevis): murI (Q03R52)
- Limosilactobacillus fermentum (Lactobacillus fermentum): murI (Q03469)
- Limosilactobacillus fermentum (strain NBRC 3956 / LMG 18251) (Lactobacillus fermentum): murI (B2GB35)
- Limosilactobacillus reuteri (strain DSM 20016) (Lactobacillus reuteri): murI (A5VIY5)
- Limosilactobacillus reuteri subsp. reuteri (strain JCM 1112) (Lactobacillus reuteri): murI (B2G6G1)
- Listeria innocua serovar 6a (strain ATCC BAA-680 / CLIP 11262): murI (Q92CH2)
- Listeria monocytogenes serotype 4a (strain HCC23): murI (B8DHZ5)
- Listeria monocytogenes serotype 4b (strain CLIP80459): murI (C1L2E2)
- Listeria monocytogenes serotype 4b (strain F2365): murI (Q720J2)
- Listeria monocytogenes serovar 1/2a (strain ATCC BAA-679 / EGD-e): murI (Q8Y7N7)
- Listeria welshimeri serovar 6b (strain ATCC 35897 / DSM 20650 / CCUG 15529 / CIP 8149 / NCTC 11857 / SLCC 5334 / V8): murI (A0AHX8)
- Lysinibacillus sphaericus (Bacillus sphaericus): murI (P52972)
- Lysinibacillus sphaericus (strain C3-41): murI (B1HW77)
- Marinomonas sp. (strain MWYL1): murI (A6VX99)
- Mesorhizobium japonicum (strain LMG 29417 / CECT 9101 / MAFF 303099) (Mesorhizobium loti (strain MAFF 303099)): murI (Q98NP9)
- Methylococcus capsulatus (strain ATCC 33009 / NCIMB 11132 / Bath): murI (Q609F9)
- Microcystis aeruginosa (strain NIES-843 / IAM M-2473): murI (B0JGW5)
- Mus musculus (Mouse): Sdsl (Q8R238)
- Mycobacterium avium (strain 104): murI (A0QD02)
- Mycobacterium bovis (strain ATCC BAA-935 / AF2122/97): murI (P63636)
- Mycobacterium bovis (strain BCG / Pasteur 1173P2): murI (A1KIC8)
- Mycobacterium bovis (strain BCG / Tokyo 172 / ATCC 35737 / TMC 1019): murI (C1AMY3)
- Mycobacterium leprae (strain Br4923): murI (B8ZR57)
- Mycobacterium leprae (strain TN): murI (P46705)
- Mycobacterium marinum (strain ATCC BAA-535 / M): murI (B2HQH3)
- Mycobacterium tuberculosis (strain ATCC 25177 / H37Ra): murI (A5U238)
- Mycobacterium tuberculosis (strain ATCC 25618 / H37Rv): murI (P9WPW9)
- Mycobacterium tuberculosis (strain CDC 1551 / Oshkosh): murI (P9WPW8)
- Mycobacterium ulcerans (strain Agy99): murI (A0PUH6)
- Mycolicibacterium paratuberculosis (strain ATCC BAA-968 / K-10) (Mycobacterium paratuberculosis): murI (Q73X85)
- Mycolicibacterium smegmatis (strain ATCC 700084 / mc(2)155) (Mycobacterium smegmatis): murI (A0R1X0)
- Neisseria gonorrhoeae (strain ATCC 700825 / FA 1090): murI (Q5F6P9)
- Neisseria meningitidis serogroup A / serotype 4A (strain DSM 15465 / Z2491): murI (P0A0Q9)
- Neisseria meningitidis serogroup B (strain ATCC BAA-335 / MC58): murI (P0A0R0)
- Neisseria meningitidis serogroup C: murI (Q9RMM3)
- Neisseria meningitidis serogroup C / serotype 2a (strain ATCC 700532 / DSM 15464 / FAM18): murI (A1KVG8)
- Nitratiruptor sp. (strain SB155-2): murI (A6Q504)
- Nostoc sp. (strain PCC 7120 / SAG 25.82 / UTEX 2576): murI (Q9L870)
- Oceanobacillus iheyensis (strain DSM 14371 / CIP 107618 / JCM 11309 / KCTC 3954 / HTE831): murI (Q8EPJ4)
- Oenococcus oeni (strain ATCC BAA-331 / PSU-1): murI (Q04G05)
- Paracoccus denitrificans (strain Pd 1222): murI (A1B945)
- Parafrankia sp. (strain EAN1pec): murI (A8L764)
- Pasteurella multocida (strain Pm70): murI (P57887)
- Pectobacterium atrosepticum (strain SCRI 1043 / ATCC BAA-672) (Erwinia carotovora subsp. atroseptica): murI (Q6CZB6)
- Pectobacterium carotovorum subsp. carotovorum (strain PC1): murI (C6DHQ3)
- Pediococcus pentosaceus: murI (Q08783)
- Pediococcus pentosaceus (strain ATCC 25745 / CCUG 21536 / LMG 10740 / 183-1w): murI (Q03ES4)
- Persephonella marina (strain DSM 14350 / EX-H1): murI (C0QQ35)
- Phenylobacterium zucineum (strain HLK1): murI (B4RCD6)
- Photorhabdus laumondii subsp. laumondii (strain DSM 15139 / CIP 105565 / TT01) (Photorhabdus luminescens subsp. laumondii): murI (Q7MYE4)
- Picosynechococcus sp. (strain ATCC 27264 / PCC 7002 / PR-6) (Agmenellum quadruplicatum): murI (B1XPV8)
- Prochlorococcus marinus (strain NATL1A): murI (A2C175)
- Prochlorococcus marinus (strain NATL2A): murI (Q46LT2)
- Prosthecochloris aestuarii (strain DSM 271 / SK 413): murI (B4S417)
- Proteus mirabilis (strain HI4320): murI (B4F1H6)
- Pseudomonas aeruginosa (strain ATCC 15692 / DSM 22644 / CIP 104116 / JCM 14847 / LMG 12228 / 1C / PRS 101 / PAO1): murI (Q9HVD0)
- Pseudomonas aeruginosa (strain LESB58): murI (B7V0K8)
- Pseudomonas aeruginosa (strain UCBPP-PA14): murI (Q02G12)
- Pseudomonas entomophila (strain DSM 28517 / CCUG 61470 / CECT 7985 / L48): murI (Q1IEW8)
- Pseudomonas paraeruginosa (strain DSM 24068 / PA7) (Pseudomonas aeruginosa (strain PA7)): murI (A6VC58)
- Pseudomonas putida (strain ATCC 47054 / DSM 6125 / CFBP 8728 / NCIMB 11950 / KT2440): murI (Q88PW2)
- Pseudomonas putida (strain ATCC 700007 / DSM 6899 / JCM 31910 / BCRC 17059 / LMG 24140 / F1): murI (A5VYG8)
- Pseudomonas putida (strain GB-1): murI (B0KNE7)
- Pseudomonas putida (strain W619): murI (B1JEP3)
- Pseudomonas syringae pv. tomato (strain ATCC BAA-871 / DC3000): murI (Q888B8)
- Ralstonia nicotianae (strain ATCC BAA-1114 / GMI1000) (Ralstonia solanacearum): murI (Q8XY07)
- Ralstonia pickettii (strain 12J): murI (B2U6V5)
- Rattus norvegicus (Rat): Sdsl (A0A6N3IN21)
- Rhizobium meliloti (strain 1021) (Ensifer meliloti) (Sinorhizobium meliloti): murI (Q92PG8)
- Rippkaea orientalis (strain PCC 8801 / RF-1) (Cyanothece sp. (strain PCC 8801)): murI (B7JWN0)
- Roseiflexus sp. (strain RS-1): murI (A5UTG1)
- Roseobacter denitrificans (strain ATCC 33942 / OCh 114) (Erythrobacter sp. (strain OCh 114)) (Roseobacter denitrificans): murI (Q163W3)
- Ruegeria pomeroyi (strain ATCC 700808 / DSM 15171 / DSS-3) (Silicibacter pomeroyi): murI (Q5LS93)
- Ruegeria sp. (strain TM1040) (Silicibacter sp.): murI (Q1GHL1)
- Saccharopolyspora erythraea (strain ATCC 11635 / DSM 40517 / JCM 4748 / NBRC 13426 / NCIMB 8594 / NRRL 2338): murI (A4F910)
- Salmonella choleraesuis (strain SC-B67): murI (Q57H86)
- Salmonella enteritidis PT4 (strain P125109): murI (B5QXR2)
- Salmonella gallinarum (strain 287/91 / NCTC 13346): murI (B5REZ1)
- Salmonella paratyphi A (strain AKU_12601): murI (B5BJP1)
- Salmonella paratyphi A (strain ATCC 9150 / SARB42): murI (Q5PK79)
- Salmonella typhi: murI (Q8Z315)
- Salmonella typhimurium (strain LT2 / SGSC1412 / ATCC 700720): murI (P40723)
- Serratia proteamaculans (strain 568): murI (A8GL72)
- Shewanella baltica (strain OS155 / ATCC BAA-1091): murI (A3DA79)
- Shewanella baltica (strain OS185): murI (A6WHQ9)
- Shewanella baltica (strain OS195): murI (A9KW83)
- Shewanella baltica (strain OS223): murI (B8EBM4)
- Shewanella denitrificans (strain OS217 / ATCC BAA-1090 / DSM 15013): murI (Q12SP7)
- Shewanella frigidimarina (strain NCIMB 400): murI (Q089S6)
- Shewanella halifaxensis (strain HAW-EB4): murI (B0TMV5)
- Shewanella loihica (strain ATCC BAA-1088 / PV-4): murI (A3Q963)
- Shewanella oneidensis (strain ATCC 700550 / JCM 31522 / CIP 106686 / LMG 19005 / NCIMB 14063 / MR-1): murI (Q8EK90)
- Shewanella pealeana (strain ATCC 700345 / ANG-SQ1): murI (A8GYV7)
- Shewanella piezotolerans (strain WP3 / JCM 13877): murI (B8CH57)
- Shewanella sp. (strain ANA-3): murI (A0KRK5)
- Shewanella sp. (strain MR-4): murI (Q0HNV7)
- Shewanella sp. (strain MR-7): murI (Q0I0C5)
- Shewanella woodyi (strain ATCC 51908 / MS32): murI (B1KN02)
- Shigella flexneri: murI (P63634)
- Shigella flexneri serotype 5b (strain 8401): murI (Q0SY24)
- Shouchella clausii (strain KSM-K16) (Alkalihalobacillus clausii): murI (Q5WEL9)
- Sinorhizobium fredii (strain NBRC 101917 / NGR234): murI (C3MD87)
- Sinorhizobium medicae (strain WSM419) (Ensifer medicae): murI (A6U9N0)
- Sodalis glossinidius (strain morsitans): murI (Q2NQZ7)
- Sphingopyxis alaskensis (strain DSM 13593 / LMG 18877 / RB2256) (Sphingomonas alaskensis): murI (Q1GTU9)
- Staphylococcus aureus (strain COL): murI (Q5HGT3)
- Staphylococcus aureus (strain JH1): murI (A6U0W7)
- Staphylococcus aureus (strain JH9): murI (A5IS36)
- Staphylococcus aureus (strain MRSA252): murI (Q6GHT5)
- Staphylococcus aureus (strain MSSA476): murI (Q6GA64)
- Staphylococcus aureus (strain MW2): murI (P63639)
- Staphylococcus aureus (strain Mu3 / ATCC 700698): murI (A7X179)
- Staphylococcus aureus (strain Mu50 / ATCC 700699): murI (P63637)
- Staphylococcus aureus (strain N315): murI (P63638)
- Staphylococcus aureus (strain NCTC 8325 / PS 47): murI (Q2FZC6)
- Staphylococcus aureus (strain Newman): murI (A6QG53)
- Staphylococcus aureus (strain USA300 / TCH1516): murI (A8Z1T2)
- Staphylococcus aureus (strain USA300): murI (Q2FHT1)
- Staphylococcus aureus (strain bovine RF122 / ET3-1): murI (Q2YXC5)
- Staphylococcus carnosus (strain TM300): murI (B9DPT7)
- Staphylococcus epidermidis (strain ATCC 12228 / FDA PCI 1200): murI (Q8CPL0)
- Staphylococcus epidermidis (strain ATCC 35984 / DSM 28319 / BCRC 17069 / CCUG 31568 / BM 3577 / RP62A): murI (Q5HQ24)
- Staphylococcus haemolyticus: murI (P52974)
- Staphylococcus haemolyticus (strain JCSC1435): murI (Q4L5F5)
- Staphylococcus saprophyticus subsp. saprophyticus (strain ATCC 15305 / DSM 20229 / NCIMB 8711 / NCTC 7292 / S-41): murI (Q49WR7)
- Streptococcus agalactiae serotype III (strain NEM316): murI (Q8E3V7)
- Streptococcus agalactiae serotype Ia (strain ATCC 27591 / A909 / CDC SS700): murI (Q3JZT5)
- Streptococcus agalactiae serotype V (strain ATCC BAA-611 / 2603 V/R): murI (Q8DY92)
- Streptococcus equi subsp. equi (strain 4047): murI (C0M7R0)
- Streptococcus equi subsp. zooepidemicus (strain H70): murI (C0MGG5)
- Streptococcus gordonii (strain Challis / ATCC 35105 / BCRC 15272 / CH1 / DL1 / V288): murI (A8AYU3)
- Streptococcus mutans serotype c (strain ATCC 700610 / UA159): murI (Q8DSQ5)
- Streptococcus pneumoniae (strain 70585): murI (C1C9E7)
- Streptococcus pneumoniae (strain ATCC 700669 / Spain 23F-1): murI (B8ZNI5)
- Streptococcus pneumoniae (strain ATCC BAA-255 / R6): murI (P63641)
- Streptococcus pneumoniae (strain CGSP14): murI (B2ISX9)
- Streptococcus pneumoniae (strain Hungary19A-6): murI (B1I891)
- Streptococcus pneumoniae (strain JJA): murI (C1CGA5)
- Streptococcus pneumoniae (strain P1031): murI (C1CMJ1)
- Streptococcus pneumoniae (strain Taiwan19F-14): murI (C1CTB1)
- Streptococcus pneumoniae serotype 19F (strain G54): murI (B5E1Z3)
- Streptococcus pneumoniae serotype 2 (strain D39 / NCTC 7466): murI (Q04IS7)
- Streptococcus pneumoniae serotype 4 (strain ATCC BAA-334 / TIGR4): murI (P63640)
- Streptococcus pyogenes serotype M1: murI (Q9A1B7)
- Streptococcus pyogenes serotype M12 (strain MGAS2096): murI (Q1JDD6)
- Streptococcus pyogenes serotype M12 (strain MGAS9429): murI (Q1JNA9)
- Streptococcus pyogenes serotype M18 (strain MGAS8232): murI (Q8P2D3)
- Streptococcus pyogenes serotype M2 (strain MGAS10270): murI (Q1JIG0)
- Streptococcus pyogenes serotype M28 (strain MGAS6180): murI (Q48V50)
- Streptococcus pyogenes serotype M3 (strain ATCC BAA-595 / MGAS315): murI (P0CZ88)
- Streptococcus pyogenes serotype M3 (strain SSI-1): murI (P0CZ89)
- Streptococcus pyogenes serotype M4 (strain MGAS10750): murI (Q1J8B4)
- Streptococcus pyogenes serotype M49 (strain NZ131): murI (B5XJX3)
- Streptococcus pyogenes serotype M5 (strain Manfredo): murI (A2RG97)
- Streptococcus pyogenes serotype M6 (strain ATCC BAA-946 / MGAS10394): murI (Q5XDP9)
- Streptococcus sanguinis (strain SK36): murI (A3CPR2)
- Streptococcus suis (strain 05ZYH33): murI (A4VX33)
- Streptococcus suis (strain 98HAH33): murI (A4W3D7)
- Streptococcus thermophilus (strain ATCC BAA-250 / LMG 18311): murI (Q5M627)
- Streptococcus thermophilus (strain ATCC BAA-491 / LMD-9): murI (Q03MG1)
- Streptococcus thermophilus (strain CNRZ 1066): murI (Q5M1I5)
- Streptococcus uberis (strain ATCC BAA-854 / 0140J): murI (B9DTR9)
- Stutzerimonas stutzeri (strain A1501) (Pseudomonas stutzeri): murI (A4VPB6)
- Sulfurihydrogenibium sp. (strain YO3AOP1): murI (B2V9I5)
- Sulfurovum sp. (strain NBC37-1): murI (A6QBL4)
- Symbiobacterium thermophilum (strain DSM 24528 / JCM 14929 / IAM 14863 / T): murI (Q67SL6)
- Synechococcus sp. (strain CC9605): murI (Q3AKJ1)
- Synechocystis sp. (strain ATCC 27184 / PCC 6803 / Kazusa): murI (P73737)
- Syntrophus aciditrophicus (strain SB): murI (Q2LXZ9)
- Thermoanaerobacter pseudethanolicus (strain ATCC 33223 / 39E) (Clostridium thermohydrosulfuricum): murI (B0KBP8)
- Thermoanaerobacter sp. (strain X514): murI (B0K3R0)
- Thermotoga maritima (strain ATCC 43589 / DSM 3109 / JCM 10099 / NBRC 100826 / MSB8): aar (Q9X0Z7)
- Thermus thermophilus (strain ATCC 27634 / DSM 579 / HB8): murI (Q5SHT7)
- Thermus thermophilus (strain ATCC BAA-163 / DSM 7039 / HB27): murI (Q72I52)
- Treponema pallidum (strain DSM 117211 / Nichols): murI (O83421)
- Treponema pallidum subsp. pallidum (strain SS14): murI (B2S303)
- Trichodesmium erythraeum (strain IMS101): murI (Q11A19)
- Trichormus variabilis (strain ATCC 29413 / PCC 7937) (Anabaena variabilis): murI (Q3MD46)
- Vibrio campbellii (strain ATCC BAA-1116): murI (A7MXD3)
- Vibrio cholerae serotype O1 (strain ATCC 39315 / El Tor Inaba N16961): murI (Q9KVI7)
- Vibrio cholerae serotype O1 (strain ATCC 39541 / Classical Ogawa 395 / O395): murI (A5F4P4)
- Vibrio cholerae serotype O1 (strain M66-2): murI (C3LPZ8)
- Vibrio parahaemolyticus serotype O3:K6 (strain RIMD 2210633): murI (Q87KP1)
- Vibrio vulnificus (strain CMCP6): murI (Q8DD39)
- Vibrio vulnificus (strain YJ016): murI (Q7MQ40)
- Wigglesworthia glossinidia brevipalpis: murI (Q8D368)
- Wolbachia pipientis wMel: aar (Q73GL9)
- Yersinia enterocolitica serotype O:8 / biotype 1B (strain NCTC 13174 / 8081): murI (A1JI42)
- Yersinia pestis: murI (Q8ZAA2)
- Yersinia pseudotuberculosis serotype I (strain IP32953): murI (Q66G56)
- Yersinia pseudotuberculosis serotype IB (strain PB1/+): murI (B2JZF9)
- Yersinia pseudotuberculosis serotype O:1b (strain IP 31758): murI (A7FD15)
- Yersinia pseudotuberculosis serotype O:3 (strain YPIII): murI (B1JQ44)
